Caption: Proteins from the pathways of Arginine and proline metabolism, the Citrate cycle (TCA cycle) and Pyruvate metabolism are shown. The red number represents proteins common to A. baerii and A. schrenckii. The blue number represents proteins unique to A. schrenckii. The black number represents proteins unique to A. baerii.The protein names are listed in .
Paper: Variability in the protein profiles in spermatozoa of two sturgeon species. Ping Li, et al. PLoS One. 2017;12(10):e0186003. PMC5659609, F5
Pathway figure: Variability in the protein profiles in spermatozoa of two sturgeon species
